Reaction: Delphinidin 3-O-glucoside <-> Malvidin 3-O-glucoside (SABIO-RK)
Pathways: Anthocyanin biosynthesis; Flavonoid biosynthesis
KEGG Reaction: R06550